# Large neutral amino acids transporter small subunit 2 (SLC7A8, UniProt Q9UHI5)

Organism: Homo sapiens

## Function
Sodium-independent, high-affinity transport of small and large neutral amino acids such as alanine, serine, threonine, cysteine, phenylalanine, tyrosine, leucine, arginine and tryptophan, when associated with SLC3A2/4F2hc. Acts as an amino acid exchanger. Has higher affinity for L-phenylalanine than LAT1 but lower affinity for glutamine and serine. L-alanine is transported at physiological concentrations. Plays a role in basolateral (re)absorption of neutral amino acids. Involved in the uptake of methylmercury (MeHg) when administered as the L-cysteine or D,L-homocysteine complexes, and hence plays a role in metal ion homeostasis and toxicity. Involved in the cellular activity of small molecular weight nitrosothiols, via the stereoselective transport of L-nitrosocysteine (L-CNSO) across the transmembrane. Plays an essential role in the reabsorption of neutral amino acids from the epithelial cells to the bloodstream in the kidney